# Trimeric intracellular cation channel type A (gene TMEM38A, UniProt A4FV75, BMDBP02647)

Organism: Bos taurus
Type: enzyme
General function: Involved in cation channel activity
Specific function: Monovalent cation channel required for maintenance of rapid intracellular calcium release. May act as a potassium counter-ion channel that functions in synchronization with calcium release from intracellular stores.

## Associated metabolites
Potassium